Relations of Homo sapiens ULBP1 in Comparative Toxicogenomics Database, through Pathway Commons
Pathway Commons computed the links between genes from records about chemicals. Many just mean that two genes share a chemical or a treatment in the cited papers.

ULBP1 has its expression controlled by TGFB1 [PMID 30165855].
ULBP1 has its state changed by AQP7 [PMID 11972053, 32406909]; AQP9 [PMID 11972053, 19341753, 32406909]; AS3MT [PMID 28537708, 32406909]; CTSL [PMID 23968587, 32406909]; GSTO1 [PMID 16930657, 32406909]; PNP [PMID 12928150, 19248796, 32406909]; SLCO1B1 [PMID 16479312, 32406909].
ULBP1 is affected by 17beta-estradiol [PMID 30165855, 31614463]; 2,3,7,8-tetrachlorodibenzodioxine [PMID 29704546]; 3,3',5,5'-tetrabromobisphenol A [PMID 33476716]; Arsenic Trioxide [PMID 18463537, 27829220]; CH-223191 [PMID 29704546]; Goe 6976 [PMID 21951556]; Lactic Acid [PMID 30851411]; Licochalcone B [PMID 33647349]; N(alpha)-methyl-L-tryptophan [PMID 31054353]; N-methyl-4-phenylpyridinium [PMID 24810058]; Resveratrol [PMID 22406996, 23445485, 23557933]; acrylamide [PMID 32763439]; aldehyde [PMID 25014914]; all-trans-retinoic acid [PMID 33167477]; arsenite(3-) [PMID 23974009, 32406909]; benzo[a]pyrene diol epoxide I [PMID 20382639]; bisphenol A [PMID 29275510]; butanal [PMID 26079696]; chloropicrin [PMID 26352163]; erlotinib hydrochloride [PMID 21499124, 21951556]; gefitinib [PMID 21499124, 21951556]; hydralazine [PMID 17183730]; methylisothiazolinone [PMID 31629900]; paracetamol [PMID 26690555]; pentanal [PMID 26079696].
ULBP1 is affected by phorbol 13-acetate 12-myristate [PMID 21499124, 21951556]; potassium chromate [PMID 22714537]; propanal [PMID 26079696]; protein kinase inhibitor [PMID 21499124]; prothioconazole [PMID 35048155]; quercetin [PMID 20386467]; rottlerin [PMID 21499124, 21951556]; sodium arsenite [PMID 23876855, 34032870, 37682722]; sunitinib [PMID 31533062]; temozolomide [PMID 31758290]; thapsigargin [PMID 29453283]; tunicamycin [PMID 29453283]; valproic acid [PMID 17183730].
ULBP1 is in a complex with G3BP1; TFAP2A.